Fludarabine Action Pathway (SMP0126500)

Organism: Homo sapiens
Category: Drug Action

Summary:
Fludarabine, also known as Fludara, is a purine analog (antimetabolite) used as a chemotherapeutic drug. This molecule is used in the treatment of adult patients with B-cell chronic lymphocytic leukemia (CLL) who have not responded to or whose disease has progressed during treatment with one alkylating agent. Fludarabine acts as an inhibitor of the DNA polymerase and ribonucleoside-diphosphate reductase. After entering the cell via the equilibration nucleoside transporter and the sodium/nucleoside cotransporter, the drug is phosphorylated to 2-fluoro-ara-A and then phosphorylated by the deoxycytidine kinase to the active triphosphate metabolite: 2-fluoro-ara-ATP. This metabolite will bind and inhibit the DNA polymerase on its catalytic subunit and the ribonucleotide reductase, inhibiting DNA synthesis. The drug, fludarabine, may also inhibit the DNA ligase and primase. This chemotherapeutic agent is administered as an intravenous injection.

Proteins:
Ribonucleoside-diphosphate reductase subunit M2 (RRM2, P31350); Ribonucleoside-diphosphate reductase subunit M2 B (RRM2B, Q7LG56); Equilibrative nucleoside transporter 1 (SLC29A1, Q99808); Sodium/nucleoside cotransporter 2 (SLC28A2, O43868); 5'-nucleotidase (NT5E, P21589); Deoxycytidine kinase (DCK, P27707); Nucleoside diphosphate kinase A (NME1, P15531); DNA polymerase subunit alpha B (POLA2, Q14181); DNA polymerase alpha catalytic subunit (POLA1, P09884); DNA primase small subunit (PRIM1, P49642); DNA primase large subunit (PRIM2, P49643); DNA ligase 1 (LIG1, P18858); Adenylate kinase; DNA primase

Genes in the diagram:
NUP98, AK9

Compounds and other labels in the diagram:
Adenosine; Adenosine diphosphate; Adenosine triphosphate; an oxidized thioredoxin; Apoptosis; diphosphate; DNA primase; Fludarabine; Inhibition; Magnesium; Phosphate; reduced thioredoxin; Sodium; Triphosphate; Water; Zinc (II) ion

References:
PMID 29126136, PMID 11114313, PMID 9698219, PMID 12969985, PMID 19519505, PMID 1627826, PMID 11978970, PMID 14702039, PMID 19664747, PMID 17486094, PMID 18504129, PMID 2129526, PMID 8566797, PMID 23142347